# ERCC1-RPA1-XPA complex

Organism: Homo sapiens
Source: CORUM
Purification: surface plasmon resonance
Reference: PMID 8972858

Subunits (3):
- ERCC1 (ERCC excision repair 1, endonuclease non-catalytic subunit): DNA excision repair protein ERCC-1
- RPA1 (replication protein A1): Replication protein A 70 kDa DNA-binding subunit
- XPA (XPA, DNA damage recognition and repair factor): DNA repair protein complementing XP-A cells

Functions: regulation of DNA repair
